Organism: Homo sapiens
Assembly: Hetero 15-mer

Components:
- IRAG2 (Inositol 1,4,5-triphosphate receptor associated 2, UniProt Q12912), 6 copies
- SUN2 (SUN domain-containing protein 2, UniProt Q9UH99), 9 copies

Evidence: physical interaction evidence used in manual assertion (ECO:0000353); intact:EBI-44438570
References: PMID 38291267, PMID 33058875

Complex: LINC complex, SUN2-KASH6 complex
Complex Portal accession: CPX-9541
Also called: Linker of Nucleoskeleton and Cytoskeleton complex

Forms immediately below the outer nuclear membrane and traverses the nuclear envelope to mechanically couple cytoskeletal and nuclear components across the nuclear envelope, allowing the transmission of force.

Properties: Forms a 9:6 complex in which three SUN2 trimers are arranged in a triangular configuration, with two distinct KASH peptides bound to each SUN2 trimer. SUN proteins cross the approximately 50 nm peri-nuclear space and the inner nuclear membrane, enabling their N-termini to bind to nuclear structures. KASH domain proteins cross the outer nuclear membrane and have large cytoplasmic extensions to enable their N-termini to bind to the cytoskeleton. Higher order assemblies allow the formation of a branched LINC complex network

Gene Ontology: cytoskeleton-nuclear membrane anchor activity (GO:0140444); meiotic nuclear membrane microtubule tethering complex (GO:0034993)